Curated chemical-gene interactions, Comparative Toxicogenomics Database
Organism: Mesocricetus auratus

Effects on cell and tissue processes:
- the compound results in increased apoptotic DNA fragmentation, in Insulin-Secreting Cells, Cell Line (PMID 15954739)
- the compound results in increased apoptotic process, in Insulin-Secreting Cells, Cell Line (PMID 15954739)
- Nimodipine inhibits the reaction [the compound results in increased apoptotic process], in Insulin-Secreting Cells, Cell Line (PMID 15954739)
- the compound affects cellular response to cadmium ion, in Kidney, Cell Line (PMID 8108390)
- MTF1 protein affects the reaction [the compound affects cellular response to cadmium ion], in Kidney, Cell Line (PMID 8108390)

Compound: Cadmium (MeSH D002104)
